A biosynthetic gene cluster
Organism: Aspergillus niger CBS 101883 (NCBI taxon 1450533)
Biosynthetic class: NRPS, Type I; PKS
Locus: KZ821395.1, positions 44377-54696. Evidence linking the locus to the compound: Heterologous expression; Enzymatic assays
Annotation: completeness unknown, quality questionable.

Genes, in cluster order
BO96DRAFT_417028 (PYH50505.1; 250 aa, - strand): S-adenosyl-L-methionine dependent methyltransferase
BO96DRAFT_451379 (PYH50506.1; 2630 aa, + strand): hypothetical protein. predicted role: biosynthetic; domain order AMP-binding - PCP - PKS_KS(Modular-KS) - PKS_AT - ACP

Assembly line
Module Unk01 on BO96DRAFT_451379 (NRPS type1): adenylation selecting phenylalanine [Structure-based inference [PMID 32159958]]

References: PMID 32159958, doi:10.1021/acs.jnatprod.9b00989

This cluster makes pyrophen, campyrone B (MIBiG BGC0002275).

Compounds
pyrophen: SMILES CC(=O)N[C@@H](CC1=CC=CC=C1)C2=CC(=CC(=O)O2)OC; database ids npatlas:NPA006435
campyrone B: SMILES CC(C)C[C@@H](C1=CC(=CC(=O)O1)OC)NC(=O)C; database ids npatlas:NPA015792